Organism: Shigella boydii serotype 18 (strain CDC 3083-94 / BS512)

Sub-pathway: L-threonine from L-aspartate
Step 4 of 5: Homoserine kinase, gene thrB (SbBS512_E0003), UniProt B2U219, EC 2.7.1.39
  L-homoserine + ATP = O-phospho-L-homoserine + ADP + H(+) [RHEA:13985]
  Location: Cytoplasm
  Function: Catalyzes the ATP-dependent phosphorylation of L-homoserine to L-homoserine phosphate.
  Evidence for the pathway: by sequence model

Pathway: L-threonine biosynthesis (amino-acid biosynthesis) in Shigella boydii serotype 18 (strain CDC 3083-94 / BS512).
